Relations of Homo sapiens CLIP1-AS1 in Comparative Toxicogenomics Database, through Pathway Commons

CLIP1-AS1 is affected by Lactic Acid [PMID 30851411]; cisplatin [PMID 27392435].